Reaction: N-acetyl-L-aspartate (MNXM2139) + NH4(+) (MNXM729302) = N-Acetyl-L-asparagine (MNXM727530) + H2O (WATER)
Not balanced or not checked.

The same reaction in each source database:
- SABIO-RK: H2O + N-Acetyl-L-asparagine = NH3 + N-Acetyl-L-aspartate

Names: asparaginase
EC numbers: 3.5.1.1 (asparaginase)
Source identifiers: SABIO-RK 11673
MetaNetX MNXR130701
